EC 3.6.5.1, heterotrimeric G-protein GTPase (SABIO-RK enzyme)
Other names: GTP phosphohydrolase (signalling)
Class: Hydrolases > Acting on acid anhydrides > Acting on GTP to facilitate cellular and subcellular movement

Reactions measured:
- H2O + GTP <-> Phosphate + GDP